Pathway: UMP biosynthesis via de novo pathway
Organism: Corynebacterium glutamicum (strain ATCC 13032 / DSM 20300 / JCM 1318 / BCRC 11384 / CCUG 27702 / LMG 3730 / NBRC 12168 / NCIMB 10025 / NRRL B-2784 / 534)

Class: Pyrimidine metabolism

Sub-pathway: (S)-dihydroorotate from bicarbonate
Step 1 of 3: Carbamoyl phosphate synthase small chain, gene carA (Cgl1610), UniProt P58893, EC 6.3.5.5
  hydrogencarbonate + L-glutamine + 2 ATP + H2O = carbamoyl phosphate + L-glutamate + 2 ADP + phosphate + 2 H(+) [RHEA:18633]
  L-glutamine + H2O = L-glutamate + NH4(+) [RHEA:15889]
  Evidence for the pathway: by sequence model
Step 1 of 3: Carbamoyl phosphate synthase large chain, gene carB (Cgl1609), UniProt P58939, EC 6.3.4.16, 6.3.5.5
  hydrogencarbonate + L-glutamine + 2 ATP + H2O = carbamoyl phosphate + L-glutamate + 2 ADP + phosphate + 2 H(+) [RHEA:18633]
  hydrogencarbonate + NH4(+) + 2 ATP = carbamoyl phosphate + 2 ADP + phosphate + 2 H(+) [RHEA:18029]
  Cofactors: Mg(2+), Mn(2+)
  Function: Large subunit of the glutamine-dependent carbamoyl phosphate synthetase (CPSase). CPSase catalyzes the formation of carbamoyl phosphate from the ammonia moiety of glutamine, carbonate, and phosphate donated by ATP, constituting the first step of 2 biosynthetic pathways, one leading to arginine and/or urea and the other to pyrimidine nucleotides. The large subunit (synthetase) binds the substrates ammonia (free or transferred from glutamine from the small subunit), hydrogencarbonate and ATP and carries out an ATP-coupled ligase reaction, activating hydrogencarbonate by forming carboxy phosphate which reacts with ammonia to form carbamoyl phosphate.
  Evidence for the pathway: by sequence model
Step 2 of 3: Aspartate carbamoyltransferase catalytic subunit, gene pyrB (Cgl1612), UniProt Q8NQ38, EC 2.1.3.2
  carbamoyl phosphate + L-aspartate = N-carbamoyl-L-aspartate + phosphate + H(+) [RHEA:20013]
  Function: Catalyzes the condensation of carbamoyl phosphate and aspartate to form carbamoyl aspartate and inorganic phosphate, the committed step in the de novo pyrimidine nucleotide biosynthesis pathway.
  Evidence for the pathway: by sequence model
Step 3 of 3: Dihydroorotase, gene pyrC (Cgl1611), UniProt Q8NQ39, EC 3.5.2.3
  (S)-dihydroorotate + H2O = N-carbamoyl-L-aspartate + H(+) [RHEA:24296]
  Cofactors: Zn(2+)
  Function: Catalyzes the reversible cyclization of carbamoyl aspartate to dihydroorotate.
  Evidence for the pathway: by sequence model

Sub-pathway: orotate from (S)-dihydroorotate (quinone route)
Step 1 of 1: Dihydroorotate dehydrogenase (quinone), gene pyrD (Cgl1518), UniProt Q8NQC0, EC 1.3.5.2
  (S)-dihydroorotate + a quinone = orotate + a quinol [RHEA:30187]
  Cofactors: FMN
  Location: Cell membrane; Peripheral membrane protein
  Function: Catalyzes the conversion of dihydroorotate to orotate with quinone as electron acceptor.
  Evidence for the pathway: by sequence model

Sub-pathway: UMP from orotate
Step 1 of 2: Orotate phosphoribosyltransferase, gene pyrE (Cgl2773), UniProt Q8NM11, EC 2.4.2.10
  orotidine 5'-phosphate + diphosphate = orotate + 5-phospho-alpha-D-ribose 1-diphosphate [RHEA:10380]
  Cofactors: Mg(2+)
  Evidence for the pathway: by sequence model
Step 2 of 2: Orotidine 5'-phosphate decarboxylase, gene pyrF (Cgl1608), UniProt Q8NQ40, EC 4.1.1.23
  orotidine 5'-phosphate + H(+) = UMP + CO2 [RHEA:11596]
  Evidence for the pathway: by sequence model
